Pathway figure: Model of ethylene-, jasmonate-, and salicylate-dependent pathway illustrating major cross-talk signaling nodes and marker genes
Paper: Arabidopsis redox status in response to caterpillar herbivory. Jamuna Paudel, et al. Front Plant Sci. 2013;4:113. PMC3644638, F3
Candidate Homo sapiens genes, from OCR of the figure and alias matching: NPR1, PSMA1, PSMA2, PSMA3, PSMA4, PSMA5, PSMA6, PSMA7, PSMA8, PSMB1, PSMB10, PSMB2, PSMB3, PSMB4, PSMB5, PSMB6, PSMB7, PSMB8, PSMB9, PSMC1, PSMC2, PSMC3, PSMC4, PSMC5, PSMC6, PSMD1, PSMD10, PSMD11, PSMD12, PSMD13, PSMD14, PSMD2, PSMD3, PSMD4, PSMD5, PSMD6, PSMD7, PSMD8, PSMD9, PSME1, PSME2, PSME3, PSMF1, SEM1, USP5, ZNF346, ZFP36L1, ETF1, TFAP2C, TBX1

Caption: Model of ethylene-, jasmonate-, and salicylate-dependent pathway illustrating major cross-talk signaling nodes and marker genes. (A) Changes in redox metabolites and gene expression in response to caterpillar herbivory. Illustrates caterpillar herbivory-dependent changes compared to control plants. Cellular GSSG, which is linked to the induction of JA-defenses, decrease transiently 35 min after caterpillar herbivory. Markers of the SA, ORA59, and AtMYC2 pathway, respectively AtPR1, AtHEL, and AtLOX2, are induced in response to herbivory. (B) Proposed model caterpillar labial saliva (LS) mediated suppression of jasmonate-dependent responses. Illustrates LS-associated changes between plants fed on by caterpillars with intact vs. impaired salivary secretions. Asterisks indicate LS-associated changes. Herbivory by caterpillars with impaired salivary secretions result in cellular oxidative stress (lower total and reduced cellular GSH levels) compared to controls. Induction of the AtPR1 and suppression of AtPDF1.2 and ERF1 are LS-dependent. Involvement of glutathione orTGA transcription factors are indicated in brackets underneath the marker gene.
